Organism: Saccharomyces cerevisiae S288C
Location: Mitochondrion inner membrane; Multi-pass membrane protein (Potential)
General function: Involved in binding
Specific function: Transports carnitine, acetylcarnitine, propionylcarnitine and to a much lower extent medium- and long- chain acylcarnitines

## Metabolites
(R)-Carnitine; O-acetylcarnitinium

## Gene Ontology
Component: cell part; membrane
Function: binding
Process: establishment of localization; transport; transmembrane transport

## References
PMID 10622748, PMID 9200815, PMID 9169874, PMID 17322287, PMID 10545096

Protein: Mitochondrial carnitine carrier (CRC1, YOR100C, UniProt Q12289)